A compound

Properties
  Formula: C17H26O10
  Exact mass: 390.1526
  Mol weight: 390.38

Reactions
  S-Adenosyl-L-methionine + Loganate <=> S-Adenosyl-L-homocysteine + this compound (R03554, EC 2.1.1.50)
  this compound + [Reduced NADPH---hemoprotein reductase] + Oxygen <=> Secologanin + [Oxidized NADPH---hemoprotein reductase] + 2 H2O (R03555, EC 1.14.19.62)
  Deoxyloganin + [Reduced NADPH---hemoprotein reductase] + Oxygen <=> this compound + [Oxidized NADPH---hemoprotein reductase] + H2O (R03556, EC 1.14.14.85)

Pathways
  Monoterpenoid biosynthesis (map00902)
  Biosynthesis of terpenoids and steroids (map01062)
  Metabolic pathways (map01100)
  Biosynthesis of secondary metabolites (map01110)

Classification
  Lipids > PR  Prenol lipids > PR01 Isoprenoids > PR0102 C10 isoprenoids (monoterpenes) > PR010207 Iridoid, 10-alkyliridoid and secoiridoid monoterpenoids
  Phytochemical compounds > Terpenoids > Monoterpenoids (C10) > Iridoids
  Glycosides > O-glycosides > Iridoid glycosides
  Secondary metabolites in pathway maps [br08011.html] > Biosynthetic pathways and modules of secondary metabolites
  Dietary phytochemicals [br08012.html] > Other phytochemicals

The compound described above: Loganin
KEGG compound C01433

Cross-references
  CAS: 18524-94-2
  PubChem: 4616
  LIPIDMAPS: LMPR0102070001
  KNApSAcK: C00003088
  NIKKAJI: J13.561E
